SynGO synapse annotation of HTT
GO-CAM causal activity model. Organism: Homo sapiens.
Rationale: Authors detected Huntingtin in synaptosomal fractions of human brain and anti-huntingtin antisera immunoprecipitated structures containing the vesicle-associated protein synaptophysin, which suggest the presence of the protein in synaptic contacts and, more specifically, presynaptic compartments. Immunogold labeling of a synaptosome fraction from human cortex and ultrastructural labeling using a peroxidase-based reaction performed in human cortical neurons confirm the presence within the presynaptic compartment. 11/5/2017 Pim - Literal: "At the ultrastructural level, peroxidase reaction product in human cortical neurons was dispersed in patches within the matrix of the cytoplasm and was concentrated on and around the membranes of vesicles in cell bodies, proximal and distal dendrites (Figure 5g), ...". Experimental description: From M&M: Human brain tissue from three normal control cases was obtained from the Brain Tissue Resource Center at McLean Hospital, Belmont, MA

Annotated activities:
1. activity of HTT [cell fractionation, electron microscopy, immunodetection assay, qualitative western immunoblotting: PMID 7748555]
   occurs in: presynaptic cytosol (part of cerebral cortex) [PMID 7748555]

Gene products: HTT